# Factor VII deficiency
KEGG disease H02256
Also called: Hypoproconvertinemia
Category: Hematologic disease

FVII deficiency is a rare autosomal recessive hemorrhagic condition of variable severity. FVII is a zymogen for a vitamin K-dependent serine protease essential for the initiation of blood coagulation. Complete absence of FVII activity in plasma is usually incompatible with life, and individuals die shortly after birth due to severe hemorrhage. The majority of individuals with mutations in their F7 genes, however, are either asymptomatic or the clinical phenotype is unknown.

Genes
F7 (coagulation factor VII)

Pathways
Complement and coagulation cascades (hsa04610)

Networks
Coagulation cascade (nt06514)

Classification
Human diseases in ICD-11 classification > 03 Diseases of the blood or blood-forming organs > Coagulation defects, purpura or other haemorrhagic or related conditions > Coagulation defects > Congenital or constitutional haemorrhagic condition > 3B14  Other inherited coagulation factor deficiency with bleeding tendency
Pathway-based classification of diseases > Immune system > nt06514  Coagulation cascade

Cross-references
ICD-11: 3B14.2
MeSH: D005168
OMIM: 227500

References
Au WY et al. Two novel factor VII gene mutations in a Chinese family with factor VII deficiency. Br J Haematol 111:143-5 (2000) doi:10.1111/j.1365-2141.2000.02332.x
Zhidong W and Xiaojun H. Severe factor VII deficiency caused by a novel point mutation (Arg353Pro) combined with a rare Cys22Arg mutation. Thromb Haemost 98:687-8 (2007) doi:10.1160/TH07-02-0126
Millar DS et al. Molecular analysis of the genotype-phenotype relationship in factor VII deficiency. Hum Genet 107:327-42 (2000) doi:10.1007/s004390000373
McVey JH et al. Factor VII deficiency and the FVII mutation database.
